MNXR112063: iodide peroxidase

Reaction: iodide (MNXM1371248) + H(+) (MNXM1) + Thyroglobulin 3,5-diiodotyrosine (MNXM5952) = Thyroglobulin 3-Iodotyrosine (MNXM5953) + diiodine (MNXM945)
Mass and charge balanced.
Compounds:
- iodide (MNXM1371248; chebi:16382), I, charge -1, SMILES [I-]
- H(+) (MNXM1; mnx:PROTON), H, charge 1, SMILES [H+]
- Thyroglobulin 3,5-diiodotyrosine (MNXM5952; chebi:80691), C10H8I2N2O3*2, charge 0, SMILES [*]NC(=O)[C@H](CC1=CC(I)=C(O)C(I)=C1)NC([*])=O
- Thyroglobulin 3-Iodotyrosine (MNXM5953; chebi:80692), C10H9IN2O3*2, charge 0, SMILES [*]NC(=O)[C@H](CC1=CC=C(O)C(I)=C1)NC([*])=O
- diiodine (MNXM945; chebi:17606), I2, charge 0, SMILES II
EC numbers: 1.11.1.8 (iodide peroxidase)

The same reaction in each source database:
- KEGG R08521: [Thyroglobulin]-3-iodo-L-tyrosine + Iodine <=> [Thyroglobulin]-3,5-diiodo-L-tyrosine + Hydroiodic acid
- ModelSEED rxn39907: I2 + Thyroglobulin 3-Iodotyrosine = H+ + I- + Thyroglobulin 3,5-diiodotyrosine
